Candidate Homo sapiens genes, from OCR of the figure and alias matching: DUOXA1, COL9A1, COL9A2, COL9A3, COMP, SCN8A, CCNC, CDK8, CDK19, MED1, MED29, MED27, MED4, MED24, MED6, MED7, MED8, MED9, MED10, MED11, MED12, MED12L, MED13, MED13L, MED14, MED15, MED16, MED17, MED18, MED19, MED20, MED21, MED22, MED23, MED25, MED26, MED28, MED30, MED31, MBNL1, REST, BRD2, EFS, POLR3E, ACTA1, CCL3, INTU, FBLIM1, GOPC

Caption: Visualized network mapping of relevant journals and co-cited journals in PI3K/Akt signaling pathway research in ischemic stroke; (a) network of journals that have published at least five papers generated using VOSviewer. Different nodes in the graph represent different journals, and the node size is proportional to the number of papers published in the journal; (b) network of co-cited journals with at least 40 citations generated using VOSviewer. Different nodes in the graph represent different co-cited journals, and the node size is proportional to the number of citations; (c) dual-map overlay of journals illustrating citation relationships between citing journals (knowledge frontier areas in red boxes) and cited journals (knowledge base areas in blue boxes). These citation links provide a visual representation of the interactions and connections between the topics of the two types of journals
Paper: Exploring research trends and hotspots in PI3K/Akt signaling pathway in ischemic stroke: a bibliometric analysis. Yingquan Liu, et al. Front Mol Neurosci. 2025;18(NA). PMC12230055, F5
Pathway figure: Visualized network mapping of relevant journals and co-cited journals in PI3K/Akt signaling pathway research in ischemic stroke; (a) network of journals that have published at least five papers generated using VOSviewer
